MK 473
Oryctolagus cuniculus, Comparative Toxicogenomics Database, MeSH C015765

Interactions in context:
- MK 473 inhibits the reaction [Doxorubicin results in increased expression of ANXA5 protein] (PMID 18164246)
- MK 473 inhibits the reaction [Doxorubicin results in increased activity of CASP3 protein] (PMID 15482374, 18164246)
